Cytochrome P450 11B1, mitochondrial (gene CYP11B1, UniProt P15538, HMDBP00445, locus 8q21); also called CYPXIB1, Cytochrome P-450c11, Cytochrome P450C11, Steroid 11-beta-hydroxylase

Organism: Homo sapiens
EC: 1.14.15.4
Location: Mitochondrion membrane
General function: Involved in monooxygenase activity
Specific function: Has steroid 11-beta-hydroxylase activity. In addition to this activity, the 18 or 19-hydroxylation of steroids and the aromatization of androstendione to estrone have also been ascribed to cytochrome P450 XIB.
Domains: p450 (PF00067)

Reactions
A steroid + reduced adrenal ferredoxin + Oxygen = an 11-beta-hydroxysteroid + oxidized adrenal ferredoxin + Water (experimental data)
Progesterone + Reduced ferredoxin + Oxygen = 11beta-Hydroxyprogesterone + Oxidized ferredoxin + Water (experimental data; R02218)
Reduced adrenal ferredoxin + Androstenedione + Oxygen = 11b-Hydroxyandrost-4-ene-3,17-dione + Oxidized adrenal ferredoxin + Water (experimental data; R02725)
Cortexolone + Reduced ferredoxin + Oxygen = Cortisol + Oxidized ferredoxin + Water (experimental data; R02843)
17-Hydroxyprogesterone + Reduced ferredoxin + Oxygen = 21-Deoxycortisol + Oxidized ferredoxin + Water (experimental data; R03329)
Deoxycorticosterone + Reduced ferredoxin + Oxygen = Corticosterone + Oxidized ferredoxin + Water (experimental data; R03851)
17alpha,21-Dihydroxypregnenolone + Reduced ferredoxin + Oxygen = 11b,17a,21-Trihydroxypreg-nenolone + Oxidized ferredoxin + Water (experimental data; R04850)
Deoxycorticosterone + Reduced adrenal ferredoxin + Oxygen = Aldosterone + Oxidized adrenal ferredoxin + Water (experimental data; R08949)

Associated metabolites
Heme; Cortexolone (PMID 1775135); Deoxycorticosterone (PMID 1775135); Aldosterone; Androstenedione; Cortisol; 18-Hydroxycorticosterone; 17-Hydroxyprogesterone; Oxygen; Corticosterone; Progesterone; Water; 21-Deoxycortisol; 11beta-Hydroxyprogesterone; 11b,17a,21-Trihydroxypreg-nenolone; 17alpha,21-Dihydroxypregnenolone; 11b-Hydroxyandrost-4-ene-3,17-dione; Fluconazole (PMID 19934256); 3',4'-Dihydrodiol (PMID 19934256); Etomidate (PMID 19934256); Spironolactone (PMID 19934256); Cimetidine (PMID 19934256); Mitotane (PMID 11889204); Metyrapone (PMID 17462829, 11869873, 17487473, 11752352, 19934256); Miconazole (PMID 19934256); Metoclopramide (PMID 19934256)

Pathways
11-beta-hydroxylase deficiency (CYP11B1) (SMP00575); 17-alpha-hydroxylase deficiency (CYP17) (SMP00566); 21-hydroxylase deficiency (CYP21) (SMP00576); 3-Beta-Hydroxysteroid Dehydrogenase Deficiency (SMP00718); Adrenal Hyperplasia Type 3 or Congenital Adrenal Hyperplasia due to 21-hydroxylase Deficiency (SMP00373); Adrenal Hyperplasia Type 5 or Congenital Adrenal Hyperplasia due to 17 Alpha-hydroxylase Deficiency (SMP00372); Androstenedione Metabolism (SMP30406); Apparent mineralocorticoid excess syndrome (SMP00717); Congenital Lipoid Adrenal Hyperplasia (CLAH) or Lipoid CAH (SMP00371); Corticosterone methyl oxidase I deficiency (CMO I) (SMP00577); Corticosterone methyl oxidase II deficiency - CMO II (SMP00578); Steroid hormone biosynthesis (map00140); Steroidogenesis (SMP00130)

Gene Ontology
Biological process: glucose homeostasis; xenobiotic metabolic process; regulation of blood pressure; response to stress; cellular response to hormone stimulus; aldosterone biosynthetic process; cellular response to potassium ion; cortisol biosynthetic process; immune response
Cellular component: mitochondrial inner membrane
Component: organelle; membrane-bounded organelle; intracellular membrane-bounded organelle; mitochondrion
Function: ion binding; cation binding; metal ion binding; binding; catalytic activity; transition metal ion binding; oxidoreductase activity; electron carrier activity; iron ion binding; monooxygenase activity; heme binding
Molecular function: electron carrier activity; iron ion binding; heme binding; steroid 11-beta-monooxygenase activity
Process: metabolic process; oxidation reduction

References
PMID 15489334, PMID 16421571, PMID 10391209, PMID 10391210, PMID 2592361, PMID 2401360, PMID 7903314, PMID 3499608, PMID 1741400, PMID 2022736, PMID 9302260, PMID 10599751